Pathway: peptidoglycan biosynthesis
Organism: Chloroherpeton thalassium (strain ATCC 35110 / GB-78)

Class: Cell wall biogenesis

Member: D-alanine--D-alanine ligase, gene ddl (Ctha_0351), UniProt B3QU24, EC 6.3.2.4
  2 D-alanine + ATP = D-alanyl-D-alanine + ADP + phosphate + H(+) [RHEA:11224]
  Cofactors: Mg(2+), Mn(2+)
  Location: Cytoplasm
  Function: Cell wall formation.
  Evidence for the pathway: by sequence model
Member: Phospho-N-acetylmuramoyl-pentapeptide-transferase, gene mraY (Ctha_0830), UniProt B3QWT4, EC 2.7.8.13
  UDP-N-acetyl-alpha-D-muramoyl-L-alanyl-gamma-D-glutamyl-meso-2,6-diaminopimeloyl-D-alanyl-D-alanine + di-trans,octa-cis-undecaprenyl phosphate = di-trans,octa-cis-undecaprenyl diphospho-N-acetyl-alpha-D-muramoyl-L-alanyl-D-glutamyl-meso-2,6-diaminopimeloyl-D-alanyl-D-alanine + UMP [RHEA:28386]
  Cofactors: Mg(2+)
  Location: Cell inner membrane; Multi-pass membrane protein
  Function: Catalyzes the initial step of the lipid cycle reactions in the biosynthesis of the cell wall peptidoglycan: transfers peptidoglycan precursor phospho-MurNAc-pentapeptide from UDP-MurNAc-pentapeptide onto the lipid carrier undecaprenyl phosphate, yielding undecaprenyl-pyrophosphoryl-MurNAc-pentapeptide, known as lipid I.
  Evidence for the pathway: by sequence model
Member: UDP-N-acetylglucosamine 1-carboxyvinyltransferase, gene murA (Ctha_2436), UniProt B3QX75, EC 2.5.1.7
  phosphoenolpyruvate + UDP-N-acetyl-alpha-D-glucosamine = UDP-N-acetyl-3-O-(1-carboxyvinyl)-alpha-D-glucosamine + phosphate [RHEA:18681]
  Location: Cytoplasm
  Function: Cell wall formation. Adds enolpyruvyl to UDP-N-acetylglucosamine.
  Evidence for the pathway: by sequence model
Member: UDP-N-acetylenolpyruvoylglucosamine reductase, gene murB (Ctha_0836), UniProt B3QWU0, EC 1.3.1.98
  UDP-N-acetyl-alpha-D-muramate + NADP(+) = UDP-N-acetyl-3-O-(1-carboxyvinyl)-alpha-D-glucosamine + NADPH + H(+) [RHEA:12248]
  Cofactors: FAD
  Location: Cytoplasm
  Function: Cell wall formation.
  Evidence for the pathway: by sequence model
Member: UDP-N-acetylmuramoylalanine--D-glutamate ligase, gene murD (Ctha_0831), UniProt B3QWT5, EC 6.3.2.9
  UDP-N-acetyl-alpha-D-muramoyl-L-alanine + D-glutamate + ATP = UDP-N-acetyl-alpha-D-muramoyl-L-alanyl-D-glutamate + ADP + phosphate + H(+) [RHEA:16429]
  Location: Cytoplasm
  Function: Cell wall formation. Catalyzes the addition of glutamate to the nucleotide precursor UDP-N-acetylmuramoyl-L-alanine (UMA).
  Evidence for the pathway: by sequence model
Member: UDP-N-acetylglucosamine--N-acetylmuramyl-(pentapeptide) pyrophosphoryl-undecaprenol N-acetylglucosamine transferase, gene murG (Ctha_0833), UniProt B3QWT7, EC 2.4.1.227
  di-trans,octa-cis-undecaprenyl diphospho-N-acetyl-alpha-D-muramoyl-L-alanyl-D-glutamyl-meso-2,6-diaminopimeloyl-D-alanyl-D-alanine + UDP-N-acetyl-alpha-D-glucosamine = di-trans,octa-cis-undecaprenyl diphospho-[N-acetyl-alpha-D-glucosaminyl-(1->4)]-N-acetyl-alpha-D-muramoyl-L-alanyl-D-glutamyl-meso-2,6-diaminopimeloyl-D-alanyl-D-alanine + UDP + H(+) [RHEA:31227]
  Location: Cell inner membrane; Peripheral membrane protein; Cytoplasmic side
  Function: Cell wall formation. Catalyzes the transfer of a GlcNAc subunit on undecaprenyl-pyrophosphoryl-MurNAc-pentapeptide (lipid intermediate I) to form undecaprenyl-pyrophosphoryl-MurNAc-(pentapeptide)GlcNAc (lipid intermediate II).
  Evidence for the pathway: by sequence model
